all-trans-retinoate + reduced [NADPH--hemoprotein reductase] + O2 = all-trans-18-hydroxyretinoate + oxidized [NADPH--hemoprotein reductase] + H2O + H(+)
Rhea reaction RHEA:55856

Participants:
- all-trans-retinoate: CHEBI:35291; formula C20H27O2, charge -1; SMILES CC1=C(/C=C/C(C)=C/C=C/C(C)=C/C(=O)[O-])C(C)(C)CCC1
- reduced [NADPH--hemoprotein reductase]: GENERIC:11964; reactive part FMNH2 (CHEBI:57618)
- O2 [dioxygen]: CHEBI:15379; formula O2, charge 0; SMILES O=O
- all-trans-18-hydroxyretinoate: CHEBI:139258; formula C20H27O3, charge -1; SMILES CC(/C=C/C1=C(CO)CCCC1(C)C)=C\C=C\C(C)=C\C(=O)[O-]
- oxidized [NADPH--hemoprotein reductase]: GENERIC:11965; reactive part FMN (CHEBI:58210)
- H2O [water]: CHEBI:15377; formula H2O, charge 0; SMILES O
- H(+) [hydron]: CHEBI:15378; formula H, charge 1; SMILES [H+]
Reaction SMILES (left to right): CC1=C(/C=C/C(C)=C/C=C/C(C)=C/C(=O)[O-])C(C)(C)CCC1.CC1=C(C)C=C2C(=C1)NC1=C(NC(=O)NC1=O)N2C[C@H](O)[C@H](O)[C@H](O)COP(=O)([O-])[O-].O=O>>CC(/C=C/C1=C(CO)CCCC1(C)C)=C\C=C\C(C)=C\C(=O)[O-].CC1=C(C)C=C2C(=C1)/N=C1/C(=O)[N-]C(=O)N=C1N2C[C@H](O)[C@H](O)[C@H](O)COP(=O)([O-])[O-].[H]O[H].[H+]
Status: approved, chemically balanced.
Gene Ontology function: GO:0062183 all-trans retinoic acid 18-hydroxylase activity

Enzymes curated in Swiss-Prot (10 proteins, 7 organisms):
- Homo sapiens (Human): CYP26A1, Cytochrome P450 26A1 (O43174; physiological direction left-to-right; experimental; PMID:22020119); CYP3A7, Cytochrome P450 3A7 (P24462; physiological direction left-to-right; experimental; PMID:11093772); CYP26B1, Cytochrome P450 26B1 (Q9NR63; physiological direction left-to-right; by similarity)
- Mus musculus (Mouse): Cyp26a1, Cytochrome P450 26A1 (O55127; physiological direction left-to-right; experimental; PMID:9442090, PMID:15911617); Cyp26b1, Cytochrome P450 26B1 (Q811W2; physiological direction left-to-right; curator inference; PMID:15911617)
- Bos taurus (Bovine): CYP26B1, Cytochrome P450 26B1 (E1BHJ4; physiological direction left-to-right; by similarity)
- Danio rerio (Zebrafish) (Brachydanio rerio): cyp26b1, Cytochrome P450 26B1 (Q6EIG3; physiological direction left-to-right; by similarity)
- Gallus gallus (Chicken): CYP26A1, Cytochrome P450 26A1 (Q9PUB4; physiological direction left-to-right; by similarity)
- Rattus norvegicus (Rat): Cyp26b1, Cytochrome P450 26B1 (G3V7X8; physiological direction left-to-right; by similarity)
- Xenopus tropicalis (Western clawed frog) (Silurana tropicalis): cyp26b1, Cytochrome P450 26B1 (Q08D50; physiological direction left-to-right; by similarity)

Literature: PMID:11093772, PMID:22020119
